Pathway figure: Stbd1 participation in glycogen metabolism and Stbd1 structure
Paper: Starch Binding Domain-containing Protein 1/Genethonin 1 Is a Novel Participant in Glycogen Metabolism. Sixin Jiang, et al. J Biol Chem. 2010 Nov 5;285(45):34960-34971. PMC2966110, F8
Possible Homo sapiens genes, matched automatically to the figure's text: GAA, GABARAP, GABARAPL1, STBD1, GLC1P

Caption: Model for Stbd1 participation in glycogen metabolism and Stbd1 structure. A, classic cytosolic pathway of glycogen synthesis from glucose (Glc) via glucose-6-phosphate (Glc-6-P), glucose-1-phosphate (Glc-1-P) and the glucosyl donor UDP-glucose (UDP-Glc) is mediated by glycogenin (GN), glycogen synthase (GS) and branching enzyme (BE). Degradation to yield Glc-1-P is catalyzed by glycogen phosphorylase (Ph) and debranching enzyme (DBE). A second pathway for glycogen breakdown involves transfer to lysosomes where it is hydrolyzed to glucose by lysosomal α-glycosidase (GAA). From the results of this study, we propose that Stbd1 participates in the vesicular trafficking of glycogen, mediated also by its interaction with GABARABL1 (or maybe GABARAP). In a number of diseases and mouse models, abnormal glycogen deposits can be formed, some possibly with elements of membranes associated. B, a number of the enzymes involved in glycogen metabolism can be partially purified with glycogen. PhK, phosphorylase kinase; PP1, type 1 protein phosphatase; PTG and RGL, glycogen binding PP1 targeting subunits; PP1c, catalytic subunit of PP1; LF, laforin. Shown also is the proposed role for Stbd1, anchoring glycogen to an intracellular membrane and interacting with GABARAPL1 (G-L1).
